# Fam13a (family with sequence similarity 13, member A)

Organism: Mus musculus
Source: PhosphoSitePlus regulatory sites

Modified sites with a known effect (1):
- S322 phosphorylation: FMRRRSSsLGSYDDE | function: molecular association, regulation; intracellular localization | protein binding: 14-3-3 epsilon (induced) | PMID 25609086

Protein type: GAP; GAP, Rac/Rho
UniProt: Q8BGI4
